A drug

Properties
Formula: SeS2
Exact mass: 143.8607
Mol weight: 143.11

Efficacy
Antifungal

Diseases
Tinea versicolor
Seborrheic dermatitis

The drug described above: Selenium sulfide (USP)
KEGG drug D05815
Also called: Exsel (TN)

Classification
Anatomical Therapeutic Chemical (ATC) classification > D DERMATOLOGICALS > D01 ANTIFUNGALS FOR DERMATOLOGICAL USE > D01A ANTIFUNGALS FOR TOPICAL USE > D01AE Other antifungals for topical use > D01AE13 Selenium sulfide
Anatomical Therapeutic Chemical (ATC) classification > D DERMATOLOGICALS > D11 OTHER DERMATOLOGICAL PREPARATIONS > D11A OTHER DERMATOLOGICAL PREPARATIONS > D11AC Medicated shampoos > D11AC03 Selenium compounds
USP drug classification > Dermatological Agents > Dermatitis and Pruitus Agents > Dermatitis and Pruitus Agents, Other > Selenium
Risk category of Japanese OTC drugs > Third-class OTC drugs > Inorganic and organic chemicals > Selenium sulfide

Comment
Treatment of seborrheic dermatitis
ATC code: D01AE13 D11AC03
Product: D05815<US>

Cross-references
CAS: 7488-56-4
PubChem: 47207476
J-GLOBAL: J202.849B
